Curated chemical-gene interactions, Comparative Toxicogenomics Database
Organism: Homo sapiens

The compound results in decreased activity of protein:
- PTGS2 (PMID 8621535)

Interactions in context:
- the compound inhibits the reaction [IL1B protein results in increased abundance of Dinoprostone] (PMID 19751497)
- [the compound results in decreased activity of PTGS2 protein] which results in decreased chemical synthesis of 8-epi-prostaglandin F2alpha (PMID 8621535)
- [the compound results in decreased activity of PTGS2 protein] which results in decreased chemical synthesis of Dinoprostone (PMID 8621535)
- [the compound results in decreased activity of PTGS2 protein] which results in decreased chemical synthesis of Thromboxane B2 (PMID 8621535)

Compound: L 745337 (MeSH C093700)
